# ZNF133 protein (gene ZNF133, UniProt A8WFL5, BMDBP02382)

Organism: Bos taurus
Type: enzyme
General function: Involved in nucleic acid binding

## Associated metabolites
Zinc